Reaction: NADH + H+ + O2 + 4-Hydroxyphenylacetate <-> NAD+ + H2O + Homogentisate (SABIO-RK)